Reaction: H2O + dCMP + 5,10-Methylenetetrahydrofolate <-> 5,6,7,8-Tetrahydrofolate + 2'-Deoxy-5-hydroxymethylcytidine 5'-phosphate (SABIO-RK)